MYO19 (Homo sapiens): relations recorded in Comparative Toxicogenomics Database
This database curates links between chemicals and genes. Its gene-to-gene pairs are inferred by rule, often only because both genes are linked to the same chemical, so the cited papers may not show a direct effect.

MYO19 has its expression controlled by INS [PMID 28628672].
MYO19 is affected by 3-isobutyl-1-methyl-7H-xanthine [PMID 28628672]; 4,4'-sulfonyldiphenol [PMID 28628672]; Aflatoxin B2 alpha [PMID 30157460]; CGP 52608 [PMID 28238834]; acrolein [PMID 32845096]; aflatoxin B1 [PMID 30157460]; benzo[a]pyrene [PMID 30157460]; bisphenol A [PMID 29275510, 32156529, 33376534, 34947998]; butanal [PMID 26079696]; caffeine [PMID 35688186]; calcitriol [PMID 21592394]; cobalt dichloride [PMID 19320972]; coumestrol [PMID 19167446]; cyclosporin A [PMID 25562108]; dexamethasone [PMID 28628672]; hydrogen peroxide [PMID 18951874]; indometacin [PMID 28628672]; menadione [PMID 20044591]; methyl methanesulfonate [PMID 23649840]; nickel atom [PMID 25583101]; ozone [PMID 32845096]; perfluorooctanoic acid [PMID 26879310]; phenethyl isothiocyanate [PMID 26678675]; silicon dioxide [PMID 25351596]; sodium arsenite [PMID 34032870].
MYO19 is affected by testosterone [PMID 21592394, 33359661]; theophylline [PMID 18951874]; trichostatin A [PMID 28542535]; urethane [PMID 28818685]; valproic acid [PMID 17292431, 19101580, 23179753, 25979313, 29154799].
MYO19 is in a complex with RORA.